RHEA:65544: a ganglioside GM1 + H2O = beta-D-Gal-(1->3)-beta-D-GalNAc-(1->4)-[alpha-Neu5Ac-(2->3)]-beta-D-Gal-(1->4)-D-Glc + an N-acyl-sphingoid base

Left side:
- a ganglioside GM1 [α-N-acetylneuraminosyl-(2→3)-[β-D-galactosyl-(1→3)-N-acetyl-β-D-galactosaminyl-(1→4)]-β-D-galactosyl-(1→4)-β-D-glucosyl-(1↔1')-ceramide(1−)]: CHEBI:82639; formula C41H66N3O31R2, charge -1; SMILES *C(=O)N[C@@H](CO[C@@H]1O[C@H](CO)[C@@H](O[C@@H]2O[C@H](CO)[C@H](O[C@@H]3O[C@H](CO)[C@H](O)[C@H](O[C@@H]4O[C@H](CO)[C@H](O)[C@H](O)[C@H]4O)[C@H]3NC(C)=O)[C@H](O[C@]3(C(=O)[O-])C[C@H](O)[C@@H](NC(C)=O)[C@H]([C@H](O)[C@H](O)CO)O3)[C@H]2O)[C@H](O)[C@H]1O)[C@@H](*)O
- H2O [water]: CHEBI:15377; formula H2O, charge 0; SMILES O
Right side:
- beta-D-Gal-(1->3)-beta-D-GalNAc-(1->4)-[alpha-Neu5Ac-(2->3)]-beta-D-Gal-(1->4)-D-Glc [β-D-Galp-(1→3)-β-D-GalpNAc-(1→4)-[α-Neup5Ac-(2→3)]-β-D-Galp-(1→4)-D-Glcp(1−)]: CHEBI:156537; formula C37H61N2O29, charge -1; SMILES CC(=O)N[C@H]1[C@H](O[C@@H]2[C@H](O[C@]3(C(=O)[O-])C[C@H](O)[C@@H](NC(C)=O)[C@H]([C@H](O)[C@H](O)CO)O3)[C@@H](O)[C@H](O[C@H]3[C@H](O)[C@@H](O)C(O)O[C@@H]3CO)O[C@@H]2CO)O[C@H](CO)[C@H](O)[C@@H]1O[C@@H]1O[C@H](CO)[C@H](O)[C@H](O)[C@H]1O
- an N-acyl-sphingoid base [N-acylsphingoid]: CHEBI:83273; formula C4H7NO3R2, charge 0; SMILES [1*][C@@H](O)[C@H](CO)NC([2*])=O
Reaction SMILES (left to right): *C(=O)N[C@@H](CO[C@@H]1O[C@H](CO)[C@@H](O[C@@H]2O[C@H](CO)[C@H](O[C@@H]3O[C@H](CO)[C@H](O)[C@H](O[C@@H]4O[C@H](CO)[C@H](O)[C@H](O)[C@H]4O)[C@H]3NC(C)=O)[C@H](O[C@]3(C(=O)[O-])C[C@H](O)[C@@H](NC(C)=O)[C@]([H])([C@H](O)[C@H](O)CO)O3)[C@H]2O)[C@H](O)[C@H]1O)[C@@H](*)O.[H]O[H]>>[H][C@@]1([C@H](O)[C@H](O)CO)O[C@@](O[C@@H]2[C@@H](O)[C@H](O[C@H]3[C@H](O)[C@@H](O)C(O)O[C@@H]3CO)O[C@H](CO)[C@@H]2O[C@@H]2O[C@H](CO)[C@H](O)[C@H](O[C@@H]3O[C@H](CO)[C@H](O)[C@H](O)[C@H]3O)[C@H]2NC(C)=O)(C(=O)[O-])C[C@H](O)[C@H]1NC(C)=O.[1*][C@@H](O)[C@H](CO)NC([2*])=O
Status: approved, chemically balanced.
Gene Ontology function: GO:0047876 endoglycosylceramidase activity
Specific form of: an oligoglycosyl-(1->4)-beta-D-glucosyl-(1<->1)-ceramide + H2O = an oligoglycosyl-(1->4)-D-glucose + an N-acyl-sphingoid base (RHEA:22288)
General form of 1 reaction(s):
- a ganglioside GM1 (d18:1(4E)) + H2O = beta-D-Gal-(1->3)-beta-D-GalNAc-(1->4)-[alpha-Neu5Ac-(2->3)]-beta-D-Gal-(1->4)-D-Glc + an N-acylsphing-4-enine (RHEA:86915)

Enzymes curated in Swiss-Prot (1 proteins, 1 organisms):
- Rhodococcus equi (strain 103S) (Prescottella equi): REQ_38260, Endoglycoceramidase I (A0A3S5YBC7; physiological direction left-to-right; experimental; PMID:28179425)

Literature: PMID:28179425
